Organism: Cricetulus griseus
Source: CORUM 5.0

Subunits:
- I79_001229
- Itga4
- Itgb1

Complex: Itga4-Itgb1-Pxn complex